Polypeptide chain elongation in Francisella tularensis subsp. holarctica (strain FTNF002-00 / FTA)

Class: Protein biosynthesis

Member: Elongation factor P, gene efp (FTA_0196), UniProt A7N9M0
  Location: Cytoplasm
  Function: Involved in peptide bond synthesis. Alleviates ribosome stalling that occurs when 3 or more consecutive Pro residues or the sequence PPG is present in a protein, possibly by augmenting the peptidyl transferase activity of the ribosome. Modification of Lys-34 is required for alleviation.
  Evidence for the pathway: by sequence model
